Camptothecin (part 1 of 3)
Homo sapiens, Comparative Toxicogenomics Database, MeSH D002166

Camptothecin results in increased expression of mRNA:
- ABCG4, ACER2, ACHE, ACTA2, ADAMTS7, ADRB2, ALDH1L1, ALOX12B, ALOXE3, ALS2CL, ANKRA2, AOX1, APOD, APOL1, AQP11, AQP3, ARC, ARL14, ARMCX1, ARVCF, ARX, ASS1, B3GNT7, BATF2, BBC3, BEX2, BEX4, BIK, BLNK, BLOC1S2, BTBD19, BTG2, C1orf116, C22orf23, CFAP96, C5AR1, CALCOCO1, CAMK2B, CASP4, CCDC63, CCDC69, CCDC88B, CCL26, CCNG2, CD164L2, CD82, CDC42BPG, CDH3, CDIP1, CFHR3, CFL1P1, CHGA, CHGB, CHRNA9, CHST2, CIBAR2, CNFN, COL17A1, COL9A2, CORO2A, CPA4, CPE, CRABP2, CRYAB, CSDC2, CST4, CSTA, CTHRC1, CTSH, CXXC4, DDIT3, DDIT4L, DEF6, DNAH10, DOCK8, DPYSL4, DQX1, DRAXIN, DSC3, DSEL, DUSP14, DUSP15, DYRK3, EBI3, ECM1, EFNB1, ELOVL3, ENHO, EOMES, ERAP2, EXOC3L2, OTULINL, RTL8B, MIMS2, INKA1, ATOSA, FAM43A, FAM43B, TENT5A, SACK1H, TSLIG3C, FAS, FBXO2, FEZ1, FGD3, FGFBP3, FOXD3, FRZB, FXYD3, GABBR2, GABRD, GADD45A, GALNT5, GAST, GCH1, GDF15, GDPD1, GIPR, GJB3, GJD3, GKN2, GLIPR2, GLS2, GM2A, GMFG, GOLT1A, GPR132, GPR3, GPR87, GPX1, GRAMD2B, GRHL3, GRIN3B, GTF3C6, H2BC21, HAND1, HES6, HIC1, HOXB13, HOXC13, HS3ST6, HSPA6, HSPB8, IFI16, IFI35, IFI6, IFIH1, IFIT1, IFIT2, IFIT3 (PMID 38460933)
- ILDR2, INA, INPP1, INPP5D, INSYN2A, IRF5, ISG15, ISG20, ITM2A, ITPKC, KANK3, KCNJ12, KCNK6, KCNS2, KDM6B, KIF17, KLC3, KLHDC7A, KLRG2, KRT15, KRT19, KRT32, KRTAP3-1, LACC1, LAMC3, LAMP3, LCE1C, LCE1F, LHX3, LHX6, LINC00324, LINC00486, LIPG, LPIN3, LRP1, MAF, MAFA, MAGEH1, MAPKBP1, MARVELD3, METRNL, MIB2, MKNK2, MMP11, MR1, MRPS33, MX1, NADSYN1, NAP1L5, NBEAP1, NCR3LG1, NDUFC1, NEFL, NEFM, NEURL3, NINJ1, NIPAL1, NKD2, NKX2-5, NLRX1, NPAS1, NPL, NR4A1, NSG1, NTN1, OAS1, CIMAP1C, OPRL1, PALMD, PANK1, PAX9, PDE2A, PGF, PI3, PI4K2A, PIK3AP1, PIK3IP1, PIM2, PLA2G4C, PLCD1, PLEKHA4, PLEKHB1, PLIN2, PMAIP1, PODNL1, PPM1D, PPP1R14C, PPP1R3C, PPP1R3G, PRDM13, PRKAB1, PRODH, PRRT1, PRSS27, PRSS35, PRSS57, PTAFR, PTGS2, PTP4A3, RAB37, RAB39B, PLAAT4, RASAL1, RASD1, RCOR2, REEP2, RETSAT, RGMA, RGS16, RGS2, RHOC, RHOD, RINL, RNASEL, RNF144B, ROM1, RPGRIP1, RPL13A, RPS4X, RRAD, RRM2B, RSPH1, RUNDC3A, SBK1, SCN3B, SEPTIN4, SEPTIN5, SERPINB5, SERPINB7, SERTAD1, SESN2, SFN, SIRT2, SIRT4, SLAMF7, SLC17A7, SLC45A4, SLC4A11, SLC52A1, SLFN5, SMAD5-AS1, SMPDL3B, SMTNL2, SNAI2, SNAI3, SNX22, SOCS1, SORBS1, SPATA18, SPATA20 (PMID 38460933)
- SPINT1, SPRY1, ZNRD2, SSTR5, SSTR5-AS1, STC1, SYK, SYNPO2, SYTL1, TBXA2R, TCEA3, TCP11L2, TFF1, THSD1, TINCR, TLE6, TMCC3, TMEM151A, STING1, CLTRN, TMEM40, TMEM47, TMEM52, TMEM63B, TMOD2, TNFRSF10C, TNFRSF14, TNFSF15, TP53I11, TP53INP1, TP53INP2, TRANK1, TRIM22, TRIM29, TRIM3, TRIM31, TRIM67, TRIM8, TRO, TSPAN1, TSPAN12, TYSND1, UAP1L1, ULBP2, UNC5B, VAMP8, VANGL2, VMO1, VPREB3, VPS37D, VSIG1, DNAI3, WFDC2, WNT4, YPEL3, ZFYVE1, ZG16B, ZMAT3, ZNF385A, ZNF398, ZNF425, ZNF774, ZNF79, ZNF880 (PMID 38460933)
- AGRN, ANXA4, CEACAM1, EI24, EPM2AIP1, FDXR, MAP2K3, PLK3, SDC1, TAP1, TAX1BP3, TNFSF9, TP53I3, TP53TG1 (PMID 17374387)
- AKAP8, BNIP1, CDK5R1, COIL, DTWD1, E2F8, KLHL42, RWDD3, SUV39H1, TMEM250, YARS2, ZNF282, ZNF383 (PMID 33770205)
- BCL2, BIRC5, MIR145, MIR15A, MIR34A (PMID 24726431)
- SP1, TERT (PMID 30851366)
- CDKN1A (PMID 24211769)
- GADD45G (PMID 24792648)
- MAD2L1 (PMID 30885713)
- MYC (PMID 30266318)
- SMPD3 (PMID 19698806)
- TYMS (PMID 16568373)

Camptothecin results in decreased expression of mRNA:
- BAK1, BAX, BCL2L1, CASP7, CASP8, CASP9, CCNA2, DDIT3 (PMID 30581319)
- JARID2, MYO1E, PSD3, SGTB, SRGAP3, TBC1D16, TULP4 (PMID 33770205)
- ATM, ERCC1, GADD45A, MRE11, RAD50, XRCC3 (PMID 24792648)
- CAB39, CEBPZ, MAP3K5, NCK2, PRC1 (PMID 17374387)
- BCL2, BIRC5, MIR145, MIR15A (PMID 24726431)
- BRCA1, BRCA2, EP300, RAD51 (PMID 10344722)
- ABCB1, CYP2B6, CYP2C8 (PMID 29356861)
- DPYD (PMID 16568373)
- HAMP (PMID 25633564)
- LGALS1 (PMID 19483324)
- MAPT (PMID 16930453)
- MGMT (PMID 18492797)
- THBS1 (PMID 16962673)

Camptothecin results in increased expression of protein:
- ATF4, ATG7, BECN1, DDIT3 (PMID 30266318)
- BAX, CDKN1A, MDM2 (PMID 17555331)
- CASP8, CASP9, MAD2L1 (PMID 30885713)
- CCNB1, CCNE1 (PMID 30851366)
- SOD1, SOD2 (PMID 30720231)
- FXN (PMID 23418481)
- GSTP1 (PMID 15500952)
- H2AX (PMID 21227924)
- JUN (PMID 15585644)
- TP53 (PMID 12082016)

Camptothecin results in decreased expression of protein:
- CCL2, CCL4, CCL5, CXCL8, VEGFA (PMID 20116850)
- ABCB1, BCL2 (PMID 10692111)
- EP300, RAD51 (PMID 10344722)
- BAX (PMID 30885713)
- CCNB1 (PMID 23376119)
- LGALS1 (PMID 19483324)
- MAPT (PMID 16930453)
- MTOR (PMID 31255635)
- RBL1 (PMID 15585644)
- SIRT1 (PMID 24726431)

Camptothecin results in increased methylation of gene:
- ACVR1B, AGAP1, APC, CEP85L, RARA, SLC2A12, SOX11, SOX12, SOX17, SOX3, SOX4, SOX8, STAMBPL1, XRCC4 (PMID 30720231)

Camptothecin results in increased phosphorylation of protein:
- CHEK1, CHEK2, H2AX (PMID 21646468)
- JUN, MAPK9, RB1 (PMID 15585644)
- EIF2AK3, EIF2S1 (PMID 30266318)
- AKT1 (PMID 30851366)
- ATR (PMID 25269479)
- MAPK8 (PMID 30885713)
- TP53 (PMID 17555331)

Camptothecin results in increased activity of protein:
- SP1, SP3 (PMID 11261509)
- BAX (PMID 15665116)
- CASP3 (PMID 15862279)
- CASP7 (PMID 22302033)
- CASP8 (PMID 15475000)
- CASP9 (PMID 34635930)
- NFE2L2 (PMID 30851366)

Camptothecin results in decreased methylation of gene:
- ALMS1, CAV1, FZD1, FZD8, LINC01591, MMP9, UGT1A6 (PMID 30720231)

Camptothecin results in increased expression of protein modified form:
- CHEK1, CHEK2, H2AX (PMID 25269479)
- ATM (PMID 30720231)
- TRIM28 (PMID 25977998)

Camptothecin results in increased cleavage of protein:
- CASP3, CASP9 (PMID 10896673)
- PARP1 (PMID 11741290)

Camptothecin affects the localization of protein:
- CYCS (PMID 19481069)
- MYC (PMID 30266318)
- PPP2R1A (PMID 25772433)

Camptothecin results in decreased activity of protein:
- DPYD (PMID 16568373)
- TOP1 (PMID 12097280)

Camptothecin affects the phosphorylation of protein:
- AKT1 (PMID 24095863)

Camptothecin analog binds to protein:
- ALB (PMID 17378599)

Camptothecin binds to protein:
- ALB (PMID 10803926)

Camptothecin results in increased expression of mRNA alternative form:
- CASP2 (PMID 14757846)

Camptothecin results in increased splicing of mRNA:
- CASP2 (PMID 14757846)

Camptothecin affects the cleavage of protein:
- CASP8 (PMID 10896673)

Camptothecin results in increased secretion of protein:
- CXCL8 (PMID 18191106)

Camptothecin results in decreased expression of protein modified form:
- IL6R (PMID 20116850)

Camptothecin results in increased degradation of protein:
- SQSTM1 (PMID 22927544)

Camptothecin results in decreased secretion of protein:
- THBS1 (PMID 16962673)

Camptothecin analog results in decreased activity of protein:
- TOP1 (PMID 21056033)

Camptothecin results in decreased acetylation of protein:
- TP53 (PMID 24726431)

Camptothecin results in increased glutathionylation of protein:
- TP53 (PMID 17555331)

Camptothecin results in decreased expression of protein alternative form:
- TP63 (PMID 23376119)

Interactions in context:
- Camptothecin inhibits the reaction [Rifampin results in increased expression of ABCB1 mRNA] (PMID 29356861)
- ABCC1 protein results in decreased susceptibility to Camptothecin analog (PMID 11778547)
- Camptothecin inhibits the reaction [ABCC1 results in decreased susceptibility to Daunorubicin] (PMID 12115804)
- ADAM19 mRNA results in decreased susceptibility to Camptothecin (PMID 25269479)
- AGRP mRNA results in decreased susceptibility to Camptothecin (PMID 25269479)
- AIFM3 mRNA results in decreased susceptibility to Camptothecin (PMID 25269479)
- AKAP13 mRNA results in decreased susceptibility to Camptothecin (PMID 25269479)
- 2-(4-morpholinyl)-8-phenyl-4H-1-benzopyran-4-one inhibits the reaction [Camptothecin results in increased phosphorylation of AKT1 protein] (PMID 30851366)
- Camptothecin results in decreased expression of and results in decreased phosphorylation of AKT1 protein (PMID 36394428)
- Diethylhexyl Phthalate inhibits the reaction [Camptothecin results in decreased phosphorylation of AKT1 protein] (PMID 36394428)
- Nicotine affects the reaction [Camptothecin affects the phosphorylation of AKT1 protein] (PMID 24095863)
- Wortmannin inhibits the reaction [Camptothecin results in increased phosphorylation of AKT1 protein] (PMID 30851366)
- CTSB protein results in increased cleavage of [Camptothecin analog binds to ALB protein] (PMID 17378599)
- Camptothecin binds to and results in decreased activity of AR protein (PMID 25752796)
- ARTN mRNA results in decreased susceptibility to Camptothecin (PMID 25269479)
- Glutathione inhibits the reaction [Camptothecin results in increased expression of ATF4 protein] (PMID 30266318)
- MYC protein affects the reaction [Camptothecin results in increased expression of ATF4 protein] (PMID 30266318)
- ATG5 mutant form inhibits the reaction [Camptothecin results in increased degradation of SQSTM1 protein] (PMID 22927544)
- Egtazic Acid inhibits the reaction [Camptothecin results in increased expression of ATG7 protein] (PMID 30266318)
- EIF2S1 protein affects the reaction [Camptothecin results in increased expression of ATG7 protein] (PMID 30266318)
- staurosporine aglycone inhibits the reaction [Camptothecin results in increased expression of ATG7 protein] (PMID 30266318)
- Diethylhexyl Phthalate inhibits the reaction [Camptothecin results in increased expression of ATM protein modified form] (PMID 30720231)
- ESR1 promotes the reaction [Diethylhexyl Phthalate inhibits the reaction [Camptothecin results in increased expression of ATM protein modified form]] (PMID 30720231)
- 3-amino-6-(4-(methylsulfonyl)phenyl)-N-phenylpyrazine-2-carboxamide inhibits the reaction [Camptothecin results in increased phosphorylation of ATR protein] (PMID 25269479)
- ATR mRNA results in decreased susceptibility to Camptothecin (PMID 25269479)
- ATR protein results in decreased susceptibility to Camptothecin (PMID 25269479)
- ATXN3L mRNA results in decreased susceptibility to Camptothecin (PMID 25269479)
- Folic Acid inhibits the reaction [Camptothecin results in decreased expression of BAK1 mRNA] (PMID 30581319)
- Camptothecin affects the cleavage of and results in decreased expression of BAX protein (PMID 19481069)
- [Camptothecin co-treated with 3-(5'-hydroxymethyl-2'-furyl)-1-benzylindazole] results in decreased expression of BAX protein (PMID 19481069)
- Folic Acid inhibits the reaction [Camptothecin results in decreased expression of BAX mRNA] (PMID 30581319)
- 3-(5'-hydroxymethyl-2'-furyl)-1-benzylindazole promotes the reaction [Camptothecin results in decreased expression of BCL2 protein] (PMID 19481069)
- BCL2 results in decreased susceptibility to Camptothecin (PMID 10896673)
- Diethylhexyl Phthalate inhibits the reaction [Camptothecin results in decreased expression of BCL2 protein] (PMID 36394428)
- Folic Acid inhibits the reaction [Camptothecin results in decreased expression of BCL2 mRNA] (PMID 30581319)
- BCL2L1 mRNA results in decreased susceptibility to Camptothecin (PMID 25269479)
- Folic Acid inhibits the reaction [Camptothecin results in decreased expression of BCL2L1 mRNA] (PMID 30581319)
- [Diethylhexyl Phthalate co-treated with Camptothecin] results in decreased expression of BECN1 protein (PMID 36394428)
- Egtazic Acid inhibits the reaction [Camptothecin results in increased expression of BECN1 protein] (PMID 30266318)
- EIF2S1 protein affects the reaction [Camptothecin results in increased expression of BECN1 protein] (PMID 30266318)
- staurosporine aglycone inhibits the reaction [Camptothecin results in increased expression of BECN1 protein] (PMID 30266318)
- [Camptothecin co-treated with 3-(5'-hydroxymethyl-2'-furyl)-1-benzylindazole] results in increased cleavage of and results in decreased expression of BID protein (PMID 19481069)
- [Camptothecin co-treated with FAS protein] results in increased cleavage of BID protein (PMID 19633536)
- Camptothecin results in increased cleavage of and results in decreased expression of BID protein (PMID 19481069)
- [Butyrates co-treated with Camptothecin] results in decreased expression of BIRC5 protein (PMID 16061681)
- [Folic Acid co-treated with Camptothecin] results in decreased expression of BIRC5 mRNA (PMID 30581319)
- BRCA1 mRNA results in decreased susceptibility to Camptothecin (PMID 25269479)
- CASP10 mRNA results in decreased susceptibility to Camptothecin (PMID 25269479)
- 15-deoxyprostaglandin J2 promotes the reaction [Camptothecin results in increased activity of CASP3 protein] (PMID 21683069)
- 3-(5'-hydroxymethyl-2'-furyl)-1-benzylindazole promotes the reaction [Camptothecin results in increased activity of CASP3 protein] (PMID 19481069)
- 6-chloro-2,3,4,9-tetrahydro-1H-carbazole-1-carboxamide inhibits the reaction [Camptothecin results in increased activity of CASP3 protein] (PMID 24726431)
- 6-chloro-2,3,4,9-tetrahydro-1H-carbazole-1-carboxamide promotes the reaction [Camptothecin results in increased activity of CASP3 protein] (PMID 24726431)
- benzyloxycarbonylvalyl-alanyl-aspartyl fluoromethyl ketone inhibits the reaction [Camptothecin results in increased cleavage of CASP3 protein] (PMID 25412314)
- [Camptothecin co-treated with FAS protein] results in increased activity of CASP3 protein (PMID 15958570)
- [Camptothecin co-treated with FAS protein] results in increased cleavage of CASP3 protein (PMID 19633536)
- Camptothecin promotes the reaction [15-deoxyprostaglandin J2 results in increased activity of CASP3 protein] (PMID 21683069)
- Diethylhexyl Phthalate inhibits the reaction [Camptothecin results in increased cleavage of CASP3 protein] (PMID 30720231)
- palbociclib inhibits the reaction [Camptothecin results in increased activity of CASP3 protein] (PMID 22302033)
- SMN1 mRNA affects the reaction [Camptothecin results in increased activity of CASP3 protein] (PMID 15862279)
- THBS1 protein inhibits the reaction [Camptothecin results in increased activity of CASP3 protein] (PMID 16962673)
- 6-chloro-2,3,4,9-tetrahydro-1H-carbazole-1-carboxamide inhibits the reaction [Camptothecin results in increased activity of CASP7 protein] (PMID 24726431)
- 6-chloro-2,3,4,9-tetrahydro-1H-carbazole-1-carboxamide promotes the reaction [Camptothecin results in increased activity of CASP7 protein] (PMID 24726431)
- palbociclib inhibits the reaction [Camptothecin results in increased activity of CASP7 protein] (PMID 22302033)
- 3-(3-chloro-4-hydroxyphenylamino)-4-(4-nitrophenyl)-1H-pyrrole-2,5-dione inhibits the reaction [Camptothecin results in increased activity of CASP8 protein] (PMID 15475000)
- [Camptothecin co-treated with FAS protein] results in increased activity of CASP8 protein (PMID 15958570)
- [Camptothecin co-treated with FAS protein] results in increased cleavage of CASP8 protein (PMID 19633536)
- Lithium inhibits the reaction [Camptothecin results in increased activity of CASP8 protein] (PMID 15475000)
- MAD2L1 protein affects the reaction [Camptothecin results in increased expression of CASP8 protein] (PMID 30885713)
- [Camptothecin co-treated with FAS protein] results in increased activity of CASP9 protein (PMID 15958570)
- [Camptothecin co-treated with FAS protein] results in increased cleavage of CASP9 protein (PMID 19633536)
- MAD2L1 protein affects the reaction [Camptothecin results in increased expression of CASP9 protein] (PMID 30885713)
- [Folic Acid co-treated with Camptothecin] results in decreased expression of CCNA2 mRNA (PMID 30581319)
- [Butyrates co-treated with Camptothecin] results in decreased expression of CCNB1 protein (PMID 16061681)
- CDKN1A protein affects the reaction [Camptothecin results in increased expression of CCNB1 protein] (PMID 30885713)
- MAD2L1 protein affects the reaction [Camptothecin results in increased expression of CCNB1 protein] (PMID 30885713)
- MAPK8 protein affects the reaction [Camptothecin results in increased expression of CCNB1 protein] (PMID 30885713)
- Camptothecin promotes the reaction [MAD2L1 protein binds to CDC20 protein] (PMID 30885713)
- Camptothecin results in increased expression of and results in increased activity of CDK1 protein (PMID 30885713)
- CDKN1A protein affects the reaction [Camptothecin results in increased activity of CDK1 protein] (PMID 30885713)
- MAD2L1 protein affects the reaction [Camptothecin results in increased expression of and results in increased activity of CDK1 protein] (PMID 30885713)
- MAPK8 protein affects the reaction [Camptothecin results in increased expression of CDK1 protein] (PMID 30885713)
- Camptothecin results in increased phosphorylation of and results in decreased activity of CDK2 protein (PMID 15141020)
- Aspirin inhibits the reaction [Camptothecin results in increased expression of CDKN1A protein] (PMID 19212664)
- Camptothecin results in increased expression of and results in increased phosphorylation of CDKN1A protein (PMID 30885713)
- CDKN1A protein affects the reaction [Camptothecin results in increased expression of MAD2L1 protein] (PMID 30885713)
- 3-amino-6-(4-(methylsulfonyl)phenyl)-N-phenylpyrazine-2-carboxamide inhibits the reaction [Camptothecin results in increased expression of CHEK1 protein modified form] (PMID 25269479)
- CHEK1 mRNA results in decreased susceptibility to Camptothecin (PMID 25269479)
- Diethylhexyl Phthalate inhibits the reaction [Camptothecin results in increased expression of CHEK1 protein modified form] (PMID 30720231)
- Diethylhexyl Phthalate inhibits the reaction [Camptothecin results in increased expression of CHEK2 protein modified form] (PMID 30720231)
- CLPTM1L mutant form results in increased susceptibility to Camptothecin (PMID 22675468)
- CRX mRNA results in decreased susceptibility to Camptothecin (PMID 25269479)
- Ciprofloxacin inhibits the reaction [Camptothecin results in increased secretion of CXCL8 protein] (PMID 18191106)
- CXCL8 protein results in decreased susceptibility to Camptothecin (PMID 16356833)
- Moxifloxacin inhibits the reaction [Camptothecin results in increased secretion of CXCL8 protein] (PMID 18191106)
- 3-(5'-hydroxymethyl-2'-furyl)-1-benzylindazole promotes the reaction [Camptothecin affects the localization of CYCS protein] (PMID 19481069)
- CYP26B1 mRNA results in decreased susceptibility to Camptothecin (PMID 25269479)
- Camptothecin inhibits the reaction [Rifampin results in increased expression of CYP2B6 mRNA] (PMID 29356861)
- Camptothecin inhibits the reaction [Rifampin results in increased expression of CYP2C8 mRNA] (PMID 29356861)
- Camptothecin inhibits the reaction [Rifampin results in increased expression of CYP3A4 mRNA] (PMID 29356861)
- Folic Acid inhibits the reaction [Camptothecin results in decreased expression of DDIT3 mRNA] (PMID 30581319)
- MYC protein affects the reaction [Camptothecin results in increased expression of DDIT3 protein] (PMID 30266318)
- DGKZ mRNA results in decreased susceptibility to Camptothecin (PMID 25269479)
- Camptothecin inhibits the reaction [Fluorouracil results in increased expression of DPYD mRNA] (PMID 16568373)
- Glutathione inhibits the reaction [Camptothecin results in increased phosphorylation of EIF2AK3 protein] (PMID 30266318)
- MYC protein affects the reaction [Camptothecin results in increased phosphorylation of EIF2AK3 protein] (PMID 30266318)
- Glutathione inhibits the reaction [Camptothecin results in increased phosphorylation of EIF2S1 protein] (PMID 30266318)
- MYC protein affects the reaction [Camptothecin results in increased phosphorylation of EIF2S1 protein] (PMID 30266318)
- ERCC1 protein promotes the reaction [veliparib promotes the reaction [Camptothecin results in increased expression of H2AX protein]] (PMID 21227924)
- ERCC4 protein promotes the reaction [veliparib promotes the reaction [Camptothecin results in increased expression of H2AX protein]] (PMID 21227924)
- ERCC4 protein results in decreased susceptibility to Camptothecin (PMID 21227924)
- Camptothecin binds to and results in decreased activity of ESR1 protein (PMID 25752796)
- ESR1 promotes the reaction [Diethylhexyl Phthalate inhibits the reaction [Camptothecin results in increased expression of H2AX protein modified form]] (PMID 30720231)
- Camptothecin binds to and results in decreased activity of ESR2 protein (PMID 25752796)
- 3-(3-chloro-4-hydroxyphenylamino)-4-(4-nitrophenyl)-1H-pyrrole-2,5-dione inhibits the reaction [Camptothecin results in increased expression of and affects the localization of FAS protein] (PMID 15475000)
- [Camptothecin co-treated with FAS protein] results in decreased expression of XIAP protein (PMID 19633536)
- Camptothecin results in increased expression of and affects the localization of FAS protein (PMID 15475000)
- Lithium inhibits the reaction [Camptothecin results in increased expression of and affects the localization of FAS protein] (PMID 15475000)
- Folic Acid inhibits the reaction [Camptothecin results in decreased expression of GADD45A mRNA] (PMID 30581319)
- GIT2 mRNA results in decreased susceptibility to Camptothecin (PMID 25269479)
- GPX4 mRNA results in decreased susceptibility to Camptothecin (PMID 25269479)
- GSTP1 protein polymorphism results in decreased susceptibility to Camptothecin (PMID 15500952)
- GSTP1 protein results in decreased susceptibility to Camptothecin (PMID 14732228, 15500952)
- 3-amino-6-(4-(methylsulfonyl)phenyl)-N-phenylpyrazine-2-carboxamide inhibits the reaction [Camptothecin results in increased expression of H2AX protein modified form] (PMID 25269479)
- [Aminacrine results in decreased phosphorylation of H2AX protein] inhibits the reaction [Camptothecin results in increased activity of and affects the localization of MDC1 protein] (PMID 26928355)
- benzyloxycarbonylleucyl-leucyl-leucine aldehyde inhibits the reaction [veliparib promotes the reaction [Camptothecin results in increased expression of H2AX protein]] (PMID 21227924)
- Diethylhexyl Phthalate inhibits the reaction [Camptothecin results in increased expression of H2AX protein modified form] (PMID 30720231)
- H2AX gene mutant form inhibits the reaction [MIR138-1 results in increased susceptibility to Camptothecin] (PMID 21693595)
- [MIR138-1 results in decreased expression of H2AX] which results in increased susceptibility to Camptothecin (PMID 21693595)
- palbociclib inhibits the reaction [Camptothecin results in increased expression of H2AX protein] (PMID 22302033)
- PPP2R2A protein inhibits the reaction [Camptothecin results in increased expression of H2AX protein modified form] (PMID 25772433)
- PPP2R5C protein promotes the reaction [Camptothecin results in increased expression of H2AX protein modified form] (PMID 25772433)
- PPP2R5E protein inhibits the reaction [Camptothecin results in increased expression of H2AX protein modified form] (PMID 25772433)
- [Propyl Gallate results in decreased phosphorylation of H2AX protein] inhibits the reaction [Camptothecin results in increased activity of and affects the localization of MDC1 protein] (PMID 26928355)
